Possible Homo sapiens genes, matched automatically to the figure's text: INCA1, MDM2, MT-CO2

Caption: Inhibition of the calcineurin-NFAT pathway at multiple levels. Increase in intra-cellular calcium levels causes calmodulin (CaM) and calcineurin B (CnB) to bind Ca+2 ions and activate calcineurin via a conformational change. Activated calcineurin binds to NFAT via the PxIxIT and the LxVP motifs of NFAT and dephosphorylates it. Dephosphorylation unmasks the nuclear localization sequence of NFAT. Then NFAT is translocated into the nucleus, where it is transactivated in co-operation with other transcription factors (TF). Different steps in this pathway are targeted by certain compounds to finally suppress NFAT-dependent gene expression. Some prototype inhibitors of calcineurin-NFAT signaling axis are depicted. Dicholoroacetate (DCA) decreases mitochondrial membrane potential to cause translocation of reactive oxygen species (ROS) translocation to cytoplasm. Cytosolic ROS activates Kv1.5 potassium ion channels, preventing intracellular calcium entry through VGC. CsA, Tacrolimus, and ISA247 inhibit calcineurin phosphatase activity. ST-1959 increases nuclear export of NFAT. Genistein reduces mRNA and protein expressions of NFAT1. CnA, calcineurin A; SOC, store-operated calcium channels; TCR, T cell receptor; VGC, voltage gated calcium channels.
Paper: NFAT as cancer target: Mission possible?. Jiang-Jiang Qin, et al. Biochim Biophys Acta. ;1846(2):297-311. PMC4710172, F4
Pathway figure: Inhibition of the calcineurin-NFAT pathway at multiple levels
